Data on one enzyme class from the literature (BRENDA)
Reaction: (2R)-2,3-dihydroxy-3-methylbutanoate + NAD(P)+ = (2S)-2-hydroxy-2-methyl-3-oxobutanoate + NAD(P)H + H+

Substrates and products:
- (2S)-2-hydroxy-2-methyl-3-oxobutanoate + NADH + H+ -> (2R)-2,3-dihydroxy-3-methylbutanoate + NAD+ ((2S)-2-hydroxy-2-methyl-3-oxobutanoate i.e. (2S)-2-acetolactate); Metallosphaera sedula, Hydrogenobaculum sp. Y04AAS1, Ignisphaera aggregans [Brinkmann-Chen 2014]
- (2S)-2-hydroxy-2-methyl-3-oxobutanoate + NADPH + H+ -> (2R)-2,3-dihydroxy-3-methylbutanoate + NADP+ ((2S)-2-hydroxy-2-methyl-3-oxobutanoate i.e. (2S)-2-acetolactate); Metallosphaera sedula, Hydrogenobaculum sp. Y04AAS1, Ignisphaera aggregans [Brinkmann-Chen 2014]
- (S)-2-acetolactate + NADH + H+ -> 2,3-dihydroxy-3-methylbutanoate + NAD+; Escherichia coli, Shewanella sp., Slackia exigua, Lactococcus lactis subsp. lactis, Slackia exigua DSM 15923, Shewanella sp. ANA-3, Lactococcus lactis subsp. lactis IL1403 [Bastian 2011, Brinkmann-Chen 2013]
- (S)-2-acetolactate + NADPH + H+ -> 2,3-dihydroxy-3-methylbutanoate + NADP+; Escherichia coli, Shewanella sp., Slackia exigua, Lactococcus lactis subsp. lactis, Slackia exigua DSM 15923, Shewanella sp. ANA-3, Lactococcus lactis subsp. lactis IL1403 [Bastian 2011, Brinkmann-Chen 2013]

Cofactors:
- NADH (the enzyme can use both NADH and NADPH with similar efficiency); Metallosphaera sedula, Hydrogenobaculum sp. Y04AAS1, Ignisphaera aggregans [Brinkmann-Chen 2014]
- NADPH (the enzyme can use both NADH and NADPH with similar efficiency); Metallosphaera sedula, Hydrogenobaculum sp. Y04AAS1, Ignisphaera aggregans [Brinkmann-Chen 2014]

KM:
- 0.001 mM for NADPH (wild-type, pH not specified in the publication, temperature not specified in the publication); Shewanella sp., Slackia exigua [Brinkmann-Chen 2013]
- 0.013 mM for NADPH (mutant Q110V, pH 7.0, temperature not specified in the publication); Escherichia coli [Bastian 2011]
- 0.013 mM for NADPH (wild-type, pH not specified in the publication, temperature not specified in the publication); Lactococcus lactis subsp. lactis [Brinkmann-Chen 2013]
- 0.015 mM for NADH (mutant V48L/R49P/K52L/S53D/E59K/T182S/E320K, pH not specified in the publication, temperature not specified in the publication); Lactococcus lactis subsp. lactis [Brinkmann-Chen 2013]
- 0.024 mM for NADH (pH 7, temperature not specified in the publication, cosubstrate: (2S)-2-hydroxy-2-methyl-3-oxobutanoate); Metallosphaera sedula [Brinkmann-Chen 2014]
- 0.024 mM for NADPH (mutant Q110A, pH 7.0, temperature not specified in the publication); Escherichia coli [Bastian 2011]
- 0.026 mM for NADH (mutant A71S/R76D/S78D/Q110V/D146G/G185R/K433E , pH not specified in the publication, temperature not specified in the publication); Escherichia coli [Brinkmann-Chen 2013]
- 0.03 mM for NADH (mutant A71S/R76D/S78D/Q110V, pH 7.0, temperature not specified in the publication); Escherichia coli [Bastian 2011]
- 0.03 mM for NADH (mutant A71S/R76D/S78D/Q110V, pH not specified in the publication, temperature not specified in the publication); Escherichia coli [Brinkmann-Chen 2013]
- 0.031 mM for NADPH (pH 7, temperature not specified in the publication, cosubstrate: (2S)-2-hydroxy-2-methyl-3-oxobutanoate); Metallosphaera sedula [Brinkmann-Chen 2014]
- 0.039 mM for NADH (pH 7, temperature not specified in the publication, cosubstrate: (2S)-2-hydroxy-2-methyl-3-oxobutanoate); Hydrogenobaculum sp. Y04AAS1 [Brinkmann-Chen 2014]
- 0.04 mM for NADH (mutant A71S/R76D/S78D/Q110A, pH 7.0, temperature not specified in the publication); Escherichia coli [Bastian 2011]
- 0.04 mM for NADPH (wild-type, pH 7.0, temperature not specified in the publication); Escherichia coli [Bastian 2011]
- 0.041 mM for NADPH (wild-type, pH not specified in the publication, temperature not specified in the publication); Escherichia coli [Brinkmann-Chen 2013]
- 0.045 mM for NADH (wild-type, pH not specified in the publication, temperature not specified in the publication); Slackia exigua [Brinkmann-Chen 2013]
- 0.046 mM for NADPH (pH 7, temperature not specified in the publication, cosubstrate: (2S)-2-hydroxy-2-methyl-3-oxobutanoate); Hydrogenobaculum sp. Y04AAS1 [Brinkmann-Chen 2014]
- 0.047 mM for NADH (mutant S61D/S63D/I95V, pH not specified in the publication, temperature not specified in the publication); Slackia exigua [Brinkmann-Chen 2013]
- 0.065 mM for NADH (mutant S78D/Q110V, pH 7.0, temperature not specified in the publication); Escherichia coli [Bastian 2011]
- 0.065 mM for NADPH (mutant S78D/Q110V, pH 7.0, temperature not specified in the publication); Escherichia coli [Bastian 2011]
- 0.075 mM for NADH (mutant A71S/R76D/S78AD/Q110V, pH not specified in the publication, temperature not specified in the publication); Shewanella sp. [Brinkmann-Chen 2013]
- 0.09 mM for NADH (mutant R76D/Ser78D, pH not specified in the publication, temperature not specified in the publication); Shewanella sp. [Brinkmann-Chen 2013]
- 0.108 mM for NADH (mutant V48L/R49P/K52L/S53D, pH not specified in the publication, temperature not specified in the publication); Lactococcus lactis subsp. lactis [Brinkmann-Chen 2013]
- 0.113 mM for NADH (mutant S61D/S63D, pH not specified in the publication, temperature not specified in the publication); Slackia exigua [Brinkmann-Chen 2013]
- 0.128 mM for NADH (mutant V48L/R49P/K52E/S53D, pH not specified in the publication, temperature not specified in the publication); Lactococcus lactis subsp. lactis [Brinkmann-Chen 2013]
- 0.13 mM for NADH (mutant S78D, pH 7.0, temperature not specified in the publication); Escherichia coli [Bastian 2011]
- 0.14 mM for NADH (mutant Q110V, pH 7.0, temperature not specified in the publication); Escherichia coli [Bastian 2011]
- 0.28 mM for NADH (mutant Q110A, pH 7.0, temperature not specified in the publication); Escherichia coli [Bastian 2011]
- 0.285 mM for NADH (wild-type, pH not specified in the publication, temperature not specified in the publication); Lactococcus lactis subsp. lactis [Brinkmann-Chen 2013]
- 0.415 mM for NADH (wild-type, pH not specified in the publication, temperature not specified in the publication); Shewanella sp. [Brinkmann-Chen 2013]
- 0.57 mM for NADPH (mutant A71S/R76D/S78D/Q110A, pH 7.0, temperature not specified in the publication); Escherichia coli [Bastian 2011]
- 0.6 mM for NADPH (mutant A71S/R76D/S78AD/Q110V, pH not specified in the publication, temperature not specified in the publication); Shewanella sp. [Brinkmann-Chen 2013]
- 0.65 mM for NADPH (mutant A71S/R76D/S78D/Q110V, pH 7.0, temperature not specified in the publication); Escherichia coli [Bastian 2011]
- 0.65 mM for NADPH (mutant A71S/R76D/S78D/Q110V, pH not specified in the publication, temperature not specified in the publication); Escherichia coli [Brinkmann-Chen 2013]
- 0.66 mM for NADPH (mutant S78D, pH 7.0, temperature not specified in the publication); Escherichia coli [Bastian 2011]
- 0.75 mM for NADPH (mutant V48L/R49P/K52L/S53D/E59K/T182S/E320K, pH not specified in the publication, temperature not specified in the publication); Lactococcus lactis subsp. lactis [Brinkmann-Chen 2013]
- 0.88 mM for NADPH (mutant S61D/S63D, pH not specified in the publication, temperature not specified in the publication); Slackia exigua [Brinkmann-Chen 2013]
- 1 mM for NADPH (mutant R76D/Ser78D, pH not specified in the publication, temperature not specified in the publication); Shewanella sp. [Brinkmann-Chen 2013]
- 1 mM for NADPH (mutant S61D/S63D/I95V, pH not specified in the publication, temperature not specified in the publication); Slackia exigua [Brinkmann-Chen 2013]
- 1 mM for NADPH (mutant V48L/R49P/K52L/S53D, pH not specified in the publication, temperature not specified in the publication); Lactococcus lactis subsp. lactis [Brinkmann-Chen 2013]
- 1.075 mM for NADH (wild-type, pH not specified in the publication, temperature not specified in the publication); Escherichia coli [Brinkmann-Chen 2013]
- 1.08 mM for NADH (wild-type, pH 7.0, temperature not specified in the publication); Escherichia coli [Bastian 2011]
- 1.18 mM for NADPH (mutant V48L/R49P/K52E/S53D, pH not specified in the publication, temperature not specified in the publication); Lactococcus lactis subsp. lactis [Brinkmann-Chen 2013]
- 1.4 mM for NADPH (mutant A71S/R76D/S78D/Q110V/D146G/G185R/K433E , pH not specified in the publication, temperature not specified in the publication); Escherichia coli [Brinkmann-Chen 2013]
- for NADH (Km-value for NADH is below 0.001 mM, pH 7, temperature not specified in the publication, cosubstrate: (2S)-2-hydroxy-2-methyl-3-oxobutanoate); Ignisphaera aggregans [Brinkmann-Chen 2014]
- for NADPH (Km-value for NADPH is below 0.001 mM, pH 7, temperature not specified in the publication, cosubstrate: (2S)-2-hydroxy-2-methyl-3-oxobutanoate); Ignisphaera aggregans [Brinkmann-Chen 2014]

kcat:
- 0.02 s-1 for NADH (pH 7, temperature not specified in the publication, cosubstrate: (2S)-2-hydroxy-2-methyl-3-oxobutanoate); Ignisphaera aggregans [Brinkmann-Chen 2014]
- 0.03 s-1 for NADPH (pH 7, temperature not specified in the publication, cosubstrate: (2S)-2-hydroxy-2-methyl-3-oxobutanoate); Ignisphaera aggregans [Brinkmann-Chen 2014]
- 0.06 s-1 for NADH (pH 7, temperature not specified in the publication, cosubstrate: (2S)-2-hydroxy-2-methyl-3-oxobutanoate); Metallosphaera sedula [Brinkmann-Chen 2014]
- 0.06 s-1 for NADPH (mutant V48L/R49P/K52E/S53D, pH not specified in the publication, temperature not specified in the publication); Lactococcus lactis subsp. lactis [Brinkmann-Chen 2013]
- 0.07 s-1 for NADPH (pH 7, temperature not specified in the publication, cosubstrate: (2S)-2-hydroxy-2-methyl-3-oxobutanoate); Metallosphaera sedula [Brinkmann-Chen 2014]
- 0.08 s-1 for NADPH (mutant V48L/R49P/K52L/S53D, pH not specified in the publication, temperature not specified in the publication); Lactococcus lactis subsp. lactis [Brinkmann-Chen 2013]
- 0.1 s-1 for NADH (wild-type, pH not specified in the publication, temperature not specified in the publication); Lactococcus lactis subsp. lactis [Brinkmann-Chen 2013]
- 0.1 s-1 for NADPH (mutant R76D/Ser78D, pH not specified in the publication, temperature not specified in the publication); Shewanella sp. [Brinkmann-Chen 2013]
- 0.1 s-1 for NADPH (mutant S61D/S63D, pH not specified in the publication, temperature not specified in the publication); Slackia exigua [Brinkmann-Chen 2013]
- 0.12 s-1 for NADH (pH 7, temperature not specified in the publication, cosubstrate: (2S)-2-hydroxy-2-methyl-3-oxobutanoate); Hydrogenobaculum sp. Y04AAS1 [Brinkmann-Chen 2014]
- 0.12 s-1 for NADPH (pH 7, temperature not specified in the publication, cosubstrate: (2S)-2-hydroxy-2-methyl-3-oxobutanoate); Hydrogenobaculum sp. Y04AAS1 [Brinkmann-Chen 2014]
- 0.2 s-1 for NADPH (mutant A71S/R76D/S78D/Q110V, pH 7.0, temperature not specified in the publication); Escherichia coli [Bastian 2011]
- 0.2 s-1 for NADPH (mutant A71S/R76D/S78D/Q110V, pH not specified in the publication, temperature not specified in the publication); Escherichia coli [Brinkmann-Chen 2013]
- 0.25 s-1 for NADPH (mutant S61D/S63D/I95V, pH not specified in the publication, temperature not specified in the publication); Slackia exigua [Brinkmann-Chen 2013]
- 0.3 s-1 for NADH (wild-type, pH 7.0, temperature not specified in the publication); Escherichia coli [Bastian 2011]
- 0.3 s-1 for NADH (wild-type, pH not specified in the publication, temperature not specified in the publication); Escherichia coli [Brinkmann-Chen 2013]
- 0.3 s-1 for NADPH (mutant A71S/R76D/S78AD/Q110V, pH not specified in the publication, temperature not specified in the publication); Shewanella sp. [Brinkmann-Chen 2013]
- 0.35 s-1 for NADH (mutant V48L/R49P/K52E/S53D, pH not specified in the publication, temperature not specified in the publication); Lactococcus lactis subsp. lactis [Brinkmann-Chen 2013]
- 0.35 s-1 for NADPH (mutant V48L/R49P/K52L/S53D/E59K/T182S/E320K, pH not specified in the publication, temperature not specified in the publication); Lactococcus lactis subsp. lactis [Brinkmann-Chen 2013]
- 0.4 s-1 for NADH (mutant V48L/R49P/K52L/S53D, pH not specified in the publication, temperature not specified in the publication); Lactococcus lactis subsp. lactis [Brinkmann-Chen 2013]
- 0.41 s-1 for NADH (wild-type, pH not specified in the publication, temperature not specified in the publication); Slackia exigua [Brinkmann-Chen 2013]
- 0.54 s-1 for NADPH (mutant A71S/R76D/S78D/Q110V/D146G/G185R/K433E , pH not specified in the publication, temperature not specified in the publication); Escherichia coli [Brinkmann-Chen 2013]
- 0.6 s-1 for NADPH (mutant A71S/R76D/S78D/Q110A, pH 7.0, temperature not specified in the publication); Escherichia coli [Bastian 2011]
- 0.8 s-1 for NADPH (wild-type, pH not specified in the publication, temperature not specified in the publication); Slackia exigua, Lactococcus lactis subsp. lactis [Brinkmann-Chen 2013]
- 0.97 s-1 for NADH (mutant S61D/S63D, pH not specified in the publication, temperature not specified in the publication); Slackia exigua [Brinkmann-Chen 2013]
- 1.01 s-1 for NADH (mutant S61D/S63D/I95V, pH not specified in the publication, temperature not specified in the publication); Slackia exigua [Brinkmann-Chen 2013]
- 1.07 s-1 for NADH (mutant V48L/R49P/K52L/S53D/E59K/T182S/E320K, pH not specified in the publication, temperature not specified in the publication); Lactococcus lactis subsp. lactis [Brinkmann-Chen 2013]
- 1.1 s-1 for NADH (wild-type, pH not specified in the publication, temperature not specified in the publication); Shewanella sp. [Brinkmann-Chen 2013]
- 1.3 s-1 for NADH (mutant R76D/Ser78D, pH not specified in the publication, temperature not specified in the publication); Shewanella sp. [Brinkmann-Chen 2013]
- 2 s-1 for NADH (mutant S78D/Q110V, pH 7.0, temperature not specified in the publication); Escherichia coli [Bastian 2011]
- 2.2 s-1 for NADPH (mutant S78D/Q110V, pH 7.0, temperature not specified in the publication); Escherichia coli [Bastian 2011]
- 2.3 s-1 for NADH (mutant A71S/R76D/S78D/Q110V, pH 7.0, temperature not specified in the publication); Escherichia coli [Bastian 2011]
- 2.3 s-1 for NADH (mutant A71S/R76D/S78D/Q110V, pH not specified in the publication, temperature not specified in the publication); Escherichia coli [Brinkmann-Chen 2013]
- 2.4 s-1 for NADH (mutant A71S/R76D/S78AD/Q110V, pH not specified in the publication, temperature not specified in the publication); Shewanella sp. [Brinkmann-Chen 2013]
- 2.5 s-1 for NADPH (mutant S78D, pH 7.0, temperature not specified in the publication); Escherichia coli [Bastian 2011]
- 2.6 s-1 for NADH (mutant A71S/R76D/S78D/Q110A, pH 7.0, temperature not specified in the publication); Escherichia coli [Bastian 2011]
- 3.1 s-1 for NADH (mutant Q110A, pH 7.0, temperature not specified in the publication); Escherichia coli [Bastian 2011]
- 3.3 s-1 for NADH (mutant Q110V, pH 7.0, temperature not specified in the publication); Escherichia coli [Bastian 2011]
- 3.6 s-1 for NADH (mutant S78D, pH 7.0, temperature not specified in the publication); Escherichia coli [Bastian 2011]
- 3.6 s-1 for NADPH (wild-type, pH 7.0, temperature not specified in the publication); Escherichia coli [Bastian 2011]
- 3.6 s-1 for NADPH (wild-type, pH not specified in the publication, temperature not specified in the publication); Escherichia coli [Brinkmann-Chen 2013]
- 4.3 s-1 for NADH (mutant A71S/R76D/S78D/Q110V/D146G/G185R/K433E , pH not specified in the publication, temperature not specified in the publication); Escherichia coli [Brinkmann-Chen 2013]
- 4.5 s-1 for NADPH (wild-type, pH not specified in the publication, temperature not specified in the publication); Shewanella sp. [Brinkmann-Chen 2013]
- 7.2 s-1 for NADPH (mutant Q110A, pH 7.0, temperature not specified in the publication); Escherichia coli [Bastian 2011]
- 7.2 s-1 for NADPH (mutant Q110V, pH 7.0, temperature not specified in the publication); Escherichia coli [Bastian 2011]

kcat/KM:
- 0.05 mM-1 s-1 for NADPH (mutant V48L/R49P/K52E/S53D, pH not specified in the publication, temperature not specified in the publication); Lactococcus lactis subsp. lactis [Brinkmann-Chen 2013]
- 0.08 mM-1 s-1 for NADPH (mutant V48L/R49P/K52L/S53D, pH not specified in the publication, temperature not specified in the publication); Lactococcus lactis subsp. lactis [Brinkmann-Chen 2013]
- 0.11 mM-1 s-1 for NADPH (mutant S61D/S63D, pH not specified in the publication, temperature not specified in the publication); Slackia exigua [Brinkmann-Chen 2013]
- 0.17 mM-1 s-1 for NADPH (mutant R76D/Ser78D, pH not specified in the publication, temperature not specified in the publication); Shewanella sp. [Brinkmann-Chen 2013]
- 0.25 mM-1 s-1 for NADPH (mutant S61D/S63D/I95V, pH not specified in the publication, temperature not specified in the publication); Slackia exigua [Brinkmann-Chen 2013]
- 0.3 mM-1 s-1 for NADH (wild-type, pH 7.0, temperature not specified in the publication); Escherichia coli [Bastian 2011]
- 0.3 mM-1 s-1 for NADH (wild-type, pH not specified in the publication, temperature not specified in the publication); Escherichia coli [Brinkmann-Chen 2013]
- 0.4 mM-1 s-1 for NADPH (mutant A71S/R76D/S78D/Q110V, pH not specified in the publication, temperature not specified in the publication); Escherichia coli [Brinkmann-Chen 2013]
- 0.4 mM-1 s-1 for NADPH (mutant A71S/R76D/S78D/Q110V/D146G/G185R/K433E , pH not specified in the publication, temperature not specified in the publication); Escherichia coli [Brinkmann-Chen 2013]
- 0.43 mM-1 s-1 for NADH (wild-type, pH not specified in the publication, temperature not specified in the publication); Lactococcus lactis subsp. lactis [Brinkmann-Chen 2013]
- 0.47 mM-1 s-1 for NADPH (mutant V48L/R49P/K52L/S53D/E59K/T182S/E320K, pH not specified in the publication, temperature not specified in the publication); Lactococcus lactis subsp. lactis [Brinkmann-Chen 2013]
- 0.5 mM-1 s-1 for NADPH (mutant A71S/R76D/S78AD/Q110V, pH not specified in the publication, temperature not specified in the publication); Shewanella sp. [Brinkmann-Chen 2013]
- 0.5 mM-1 s-1 for NADPH (mutant A71S/R76D/S78D/Q110V, pH 7.0, temperature not specified in the publication); Escherichia coli [Bastian 2011]
- 1.1 mM-1 s-1 for NADPH (mutant A71S/R76D/S78D/Q110A, pH 7.0, temperature not specified in the publication); Escherichia coli [Bastian 2011]
- 11 mM-1 s-1 for NADH (mutant Q110A, pH 7.0, temperature not specified in the publication); Escherichia coli [Bastian 2011]
- 14 mM-1 s-1 for NADH (mutant R76D/Ser78D, pH not specified in the publication, temperature not specified in the publication); Shewanella sp. [Brinkmann-Chen 2013]
- 165 mM-1 s-1 for NADH (mutant A71S/R76D/S78D/Q110V/D146G/G185R/K433E , pH not specified in the publication, temperature not specified in the publication); Escherichia coli [Brinkmann-Chen 2013]
- 2.1 mM-1 s-1 for NADPH (pH 7, temperature not specified in the publication, cosubstrate: (2S)-2-hydroxy-2-methyl-3-oxobutanoate); Metallosphaera sedula [Brinkmann-Chen 2014]
- 2.5 mM-1 s-1 for NADH (pH 7, temperature not specified in the publication, cosubstrate: (2S)-2-hydroxy-2-methyl-3-oxobutanoate); Metallosphaera sedula [Brinkmann-Chen 2014]
- 2.6 mM-1 s-1 for NADH (wild-type, pH not specified in the publication, temperature not specified in the publication); Shewanella sp. [Brinkmann-Chen 2013]
- 2.7 mM-1 s-1 for NADH (mutant V48L/R49P/K52E/S53D, pH not specified in the publication, temperature not specified in the publication); Lactococcus lactis subsp. lactis [Brinkmann-Chen 2013]
- 2.7 mM-1 s-1 for NADPH (pH 7, temperature not specified in the publication, cosubstrate: (2S)-2-hydroxy-2-methyl-3-oxobutanoate); Hydrogenobaculum sp. Y04AAS1 [Brinkmann-Chen 2014]
- 22 mM-1 s-1 for NADH (mutant S61D/S63D/I95V, pH not specified in the publication, temperature not specified in the publication); Slackia exigua [Brinkmann-Chen 2013]
- 24.8 mM-1 s-1 for NADH (mutant Q110V, pH 7.0, temperature not specified in the publication); Escherichia coli [Bastian 2011]
- 27.6 mM-1 s-1 for NADH (mutant S78D, pH 7.0, temperature not specified in the publication); Escherichia coli [Bastian 2011]
- 3.2 mM-1 s-1 for NADH (pH 7, temperature not specified in the publication, cosubstrate: (2S)-2-hydroxy-2-methyl-3-oxobutanoate); Hydrogenobaculum sp. Y04AAS1 [Brinkmann-Chen 2014]
- 3.7 mM-1 s-1 for NADH (mutant V48L/R49P/K52L/S53D, pH not specified in the publication, temperature not specified in the publication); Lactococcus lactis subsp. lactis [Brinkmann-Chen 2013]
- 3.8 mM-1 s-1 for NADPH (mutant S78D, pH 7.0, temperature not specified in the publication); Escherichia coli [Bastian 2011]
- 302 mM-1 s-1 for NADPH (mutant Q110A, pH 7.0, temperature not specified in the publication); Escherichia coli [Bastian 2011]
- 31.8 mM-1 s-1 for NADH (mutant S78D/Q110V, pH 7.0, temperature not specified in the publication); Escherichia coli [Bastian 2011]
- 32 mM-1 s-1 for NADH (mutant A71S/R76D/S78AD/Q110V, pH not specified in the publication, temperature not specified in the publication); Shewanella sp. [Brinkmann-Chen 2013]
- 34.2 mM-1 s-1 for NADPH (mutant S78D/Q110V, pH 7.0, temperature not specified in the publication); Escherichia coli [Bastian 2011]
- 4500 mM-1 s-1 for NADPH (wild-type, pH not specified in the publication, temperature not specified in the publication); Shewanella sp. [Brinkmann-Chen 2013]
- 569 mM-1 s-1 for NADPH (mutant Q110V, pH 7.0, temperature not specified in the publication); Escherichia coli [Bastian 2011]
- 60.3 mM-1 s-1 for NADH (mutant A71S/R76D/S78D/Q110A, pH 7.0, temperature not specified in the publication); Escherichia coli [Bastian 2011]
- 65 mM-1 s-1 for NADPH (wild-type, pH not specified in the publication, temperature not specified in the publication); Lactococcus lactis subsp. lactis [Brinkmann-Chen 2013]
- 71 mM-1 s-1 for NADH (mutant V48L/R49P/K52L/S53D/E59K/T182S/E320K, pH not specified in the publication, temperature not specified in the publication); Lactococcus lactis subsp. lactis [Brinkmann-Chen 2013]
- 74 mM-1 s-1 for NADH (mutant A71S/R76D/S78D/Q110V, pH 7.0, temperature not specified in the publication); Escherichia coli [Bastian 2011]
- 74 mM-1 s-1 for NADH (mutant A71S/R76D/S78D/Q110V, pH not specified in the publication, temperature not specified in the publication); Escherichia coli [Brinkmann-Chen 2013]
- 800 mM-1 s-1 for NADPH (wild-type, pH not specified in the publication, temperature not specified in the publication); Slackia exigua [Brinkmann-Chen 2013]
- 87.3 mM-1 s-1 for NADPH (wild-type, pH 7.0, temperature not specified in the publication); Escherichia coli [Bastian 2011]
- 88 mM-1 s-1 for NADPH (wild-type, pH not specified in the publication, temperature not specified in the publication); Escherichia coli [Brinkmann-Chen 2013]
- 9 mM-1 s-1 for NADH (mutant S61D/S63D, pH not specified in the publication, temperature not specified in the publication); Slackia exigua [Brinkmann-Chen 2013]
- 9 mM-1 s-1 for NADH (wild-type, pH not specified in the publication, temperature not specified in the publication); Slackia exigua [Brinkmann-Chen 2013]
- for NADH (kcat/Km-value for NADH is above 20/mM*s, pH 7, temperature not specified in the publication, cosubstrate: (2S)-2-hydroxy-2-methyl-3-oxobutanoate); Ignisphaera aggregans [Brinkmann-Chen 2014]
- for NADPH (kcat/Km-value for NADPH is above 25/mM*s, pH 7, temperature not specified in the publication, cosubstrate: (2S)-2-hydroxy-2-methyl-3-oxobutanoate); Ignisphaera aggregans [Brinkmann-Chen 2014]

Variants:
- recipe for altering the cofactor specificity of the ketol-acid reductoisomerases (KARIs). Combining results for an engineered NADH-dependent variant of Escherichia coli KARI with available KARI crystal structures and a comprehensive KARI-sequence alignment, key cofactor specificity determinants are identified and used to construct KARIs with reversed cofactor preference; Escherichia coli [Brinkmann-Chen 2013]
- A71S (mutant engineered to use NADH instead of NADPH); Escherichia coli [Bastian 2011]
- A71S/R76D/S78AD/Q110V (mutant engineered for reversal in cofactor specificity for NADH over NADPH); Shewanella sp. [Brinkmann-Chen 2013]
- A71S/R76D/S78D/Q110A (mutant engineered to use NADH instead of NADPH); Escherichia coli [Bastian 2011]
- A71S/R76D/S78D/Q110V (mutant engineered for reversal in cofactor specificity for NADH over NADPH); Escherichia coli [Brinkmann-Chen 2013]
- A71S/R76D/S78D/Q110V (mutant engineered to use NADH instead of NADPH); Escherichia coli [Bastian 2011]
- A71S/R76D/S78D/Q110V strain engineered to switch the cofactor specificity fromNADPH to NADH, application in an engineered Escherichia coli strain, enabling comprehensive utilization of the biomass for biofuel applications Escherichia coli; Escherichia coli [Wu 2016]
- A71S/R76D/S78D/Q110V/D146G/G185R/K433E (mutant engineered for reversal in cofactor specificity for NADH over NADPH); Escherichia coli [Brinkmann-Chen 2013]
- Q110A (mutant engineered to use NADH instead of NADPH); Escherichia coli [Bastian 2011]
- Q110V (mutant engineered to use NADH instead of NADPH); Escherichia coli [Bastian 2011]
- R76D (mutant engineered to use NADH instead of NADPH); Escherichia coli [Bastian 2011]
- R76D/Ser78D (mutant engineered for reversal in cofactor specificity for NADH over NADPH); Shewanella sp. [Brinkmann-Chen 2013]
- S61D/S63D (mutant engineered for reversal in cofactor specificity for NADH over NADPH); Slackia exigua [Brinkmann-Chen 2013]
- S61D/S63D/I95V (mutant engineered for reversal in cofactor specificity for NADH over NADPH); Slackia exigua [Brinkmann-Chen 2013]
- S78D (mutant engineered to use NADH instead of NADPH); Escherichia coli [Bastian 2011]
- S78D/Q110V (mutant engineered to use NADH instead of NADPH); Escherichia coli [Bastian 2011]
- V48L/R49P/K52E/S53D (mutant engineered for reversal in cofactor specificity for NADH over NADPH); Lactococcus lactis subsp. lactis [Brinkmann-Chen 2013]
- V48L/R49P/K52L/S53D (mutant engineered for reversal in cofactor specificity for NADH over NADPH); Lactococcus lactis subsp. lactis [Brinkmann-Chen 2013]
- V48L/R49P/K52L/S53D/E59K/T182S/E320K (mutant engineered for reversal in cofactor specificity for NADH over NADPH); Lactococcus lactis subsp. lactis [Brinkmann-Chen 2013]

pH optimum:
- 7 (assay at); Metallosphaera sedula, Hydrogenobaculum sp. Y04AAS1, Ignisphaera aggregans [Brinkmann-Chen 2014]

Temperature range:
- 95 °C (half-maximal residual activity at 95°C); Azotobacter vinelandii [Cahn 2015]

Crystal structure:
- with metal ions (Mg2+ and Fe2+) bound in the active site, but without a cofactor or a substrate analogue. The enzyme has a seven-residue NADPH-dependent beta2alphaB specificity loop. Residues Lys130, Asp190 and Glu226' undergo rotamer changes upon metal binding; Azotobacter vinelandii [Cahn 2015]

Cloning:
- expression in Escherichia coli; Metallosphaera sedula, Hydrogenobaculum sp. Y04AAS1, Ignisphaera aggregans [Brinkmann-Chen 2014]
- expression in Escherichia coli Escherichia coli; Escherichia coli [Wu 2016]

Application:
- biofuel production (Recent work has demonstrated glucose to isobutanol conversion through a modified amino acid pathway in a recombinant organism. We demonstrate that an NADH-dependent pathway enables anaerobic isobutanol production at 100% theoretical yield and at higher titer and productivity than both the NADPH-dependent pathway and transhydrogenase over-expressing strain); Escherichia coli [Bastian 2011]
- biofuel production (a cytosolically located, cofactor-balanced isobutanol pathway, consisting of a mosaic of bacterial enzymes is expressed in Sacchaormyces cerevisiae. In aerobic cultures, the pathway intermediate isobutyraldehyde is oxidized to isobutyrate rather than reduced to isobutanol. Significant concentrations of the pathway intermediates 2,3-dihydroxyisovalerate and alpha-ketoisovalerate, as well as diacetyl and acetoin, accumulate extracellularly. While the engineered strain cannot grow anaerobically, micro-aerobic cultivation results in isobutanol formation at a yield of 0.018 mol/mol glucose. Simultaneously, 2,3-butanediol is produced at a yield of 0.64 mol/molglucose); Escherichia coli [Milne 2016]
- biofuel production combination of high activity alcohol dehydrogenase YqhD mutants with IlvC mutants, both accepting NADH as a redox cofactor, in an engineered Escherichia coli strain, enabling comprehensive utilization of the biomass for biofuel applications. The refined strain, shows an increased fusel alcohol yield of about 60% compared to wild type under anaerobic fermentation on amino acid mixtures.When applied to real algal protein hydrolysates, the strain produces 100% and 38% more total mixed alcohols than the wild type strain on two different algal hydrolysates, respectively Escherichia coli; Escherichia coli [Wu 2016]

Enzyme: EC 1.1.1.383: ketol-acid reductoisomerase [NAD(P)+].
Class: Oxidoreductases > Acting on the CH-OH group of donors > With NAD+ or NADP+ as acceptor
Synonyms: ilvC, Shewana3_0355
KEGG pathways: Pantothenate and CoA biosynthesis
MetaCyc pathways: L-isoleucine biosynthesis I (from threonine); L-isoleucine biosynthesis II; L-isoleucine biosynthesis III; L-isoleucine biosynthesis IV; L-valine biosynthesis; pyruvate fermentation to isobutanol (engineered)
Protein:
- Hydrogenobaculum sp. Y04AAS1, Ignisphaera aggregans, Metallosphaera sedula [Brinkmann-Chen 2014]
- A0KS29; Shewanella sp., Shewanella sp. ANA-3 [Brinkmann-Chen 2013]
- ilvC (C1DFH7) (cf. EC 1.1.1.86); Azotobacter vinelandii, Azotobacter vinelandii ATCC BAA-1303 [Cahn 2015]
- ilvC (D0WGK0); Slackia exigua, Slackia exigua DSM 15923 [Brinkmann-Chen 2013]
- ilvC (P05793); Escherichia coli [Wu 2016, Milne 2016, Bastian 2011, Brinkmann-Chen 2013]
- ilvC (Q02138); Lactococcus lactis subsp. lactis, Lactococcus lactis subsp. lactis IL1403 [Brinkmann-Chen 2013]
Names used:
- ilvC; Azotobacter vinelandii, Escherichia coli, Slackia exigua, Lactococcus lactis subsp. lactis [Cahn 2015, Wu 2016, Milne 2016, Brinkmann-Chen 2013]
- Shewana3_0355; Shewanella sp. [Brinkmann-Chen 2013]

References:
[Cahn 2015] Cahn, J.K.; Brinkmann-Chen, S.; Spatzal, T.; Wiig, J.A.; Buller, A.R.; Einsle, O.; Hu, Y.; Ribbe, M.W.; Arnold, F.H. Cofactor specificity motifs and the induced fit mechanism in Class I ketol-acid reductoisomerases (2015), Biochem. J., 468, 475-484.
[Brinkmann-Chen 2014] Brinkmann-Chen, S.; Cahn, J.K.; Arnold, F.H. Uncovering rare NADH-preferring ketol-acid reductoisomerases (2014), Metab. Eng., 26C, 17-22.
[Wu 2016] Wu, W.; Tran-Gyamfi, M.; Jaryenneh, J.; Davis, R. Cofactor engineering of ketol-acid reductoisomerase (IlvC) and alcohol dehydrogenase (YqhD) improves the fusel alcohol yield in algal protein anaerobic fermentation (2016), Algal Res., 19, 162-167.
[Milne 2016] Milne, N.; Wahl, S.; van Maris, A.; Pronk, J.; Daran, J. Excessive by-product formation: A key contributor to low isobutanol yields of engineered (2016), Metab. Eng. Commun., 3, 39-51.
[Bastian 2011] Bastian, S.; Liu, X.; Meyerowitz, J.; Snow, C.; Chen, M.; Arnold, F. Engineered ketol-acid reductoisomerase and alcohol dehydrogenase enable anaerobic 2-methylpropan-1-ol production at theoretical yield in Escherichia coli (2011), Metab. Eng., 13, 345-352.
[Brinkmann-Chen 2013] Brinkmann-Chen, S.; Flock, T.; Cahn, J.; Snow, C.; Brustad, E.; McIntosh, J.; Meinhold, P.; Zhang, L.; Arnold, F. General approach to reversing ketol-acid reductoisomerase cofactor dependence from NADPH to NADH (2013), Proc. Natl. Acad. Sci. USA, 110, 10946-10951.